# C1b-C1c:*-C1a:C1a+C1b-C1a+C1b
KEGG reaction class RC03459 (atom-type changes at the reaction centre, the different atoms and the matched atoms)

[Substrate-product pairs]
  12-Ethyl-8-propyl-3-vinylbacteriochlorophyllide d / 12-Ethyl-8-isobutyl-3-vinylbacteriochlorophyllide d

[Reactions]
  12-Ethyl-8-propyl-3-vinylbacteriochlorophyllide d + S-Adenosyl-L-methionine <=> 12-Ethyl-8-isobutyl-3-vinylbacteriochlorophyllide d + S-Adenosyl-L-homocysteine (R11509)

[Pathways]
  Porphyrin metabolism (rn00860)
  Biosynthesis of secondary metabolites (rn01110)

[Orthologs]
  bacteriochlorophyllide d C-8(2)-methyltransferase [EC:2.1.1.332] (K13601)
